MNXR186000: reaction in the MetaNetX namespace

Reaction: (2S)-liquiritigenin + Reduced flavin + O2 = (2R,3S)-2,4',7-trihydroxyisoflavanone + Flavin + H2O
Not balanced or not checked.
Compounds:
- (2S)-liquiritigenin (MNXM1370925; chebi:28777), C15H12O4, charge 0, SMILES O=C1C[C@@H](C2=CC=C(O)C=C2)OC2=C1C=CC(O)=C2
- Reduced flavin (MNXM728242; seedM:cpd21035), C12H11N4O2*, charge 0, SMILES [*]N1C2=CC(C)=C(C)C=C2NC2C(=O)NC(=O)N=C21
- O2 (MNXM735438; chebi:15379), O2, charge 0, SMILES O=O
- (2R,3S)-2,4',7-trihydroxyisoflavanone (MNXM722745; chebi:63325), C15H12O5, charge 0, SMILES O=C1C2=C(C=C(O)C=C2)O[C@@H](O)[C@@H]1C1=CC=C(O)C=C1
- Flavin (MNXM729101; seedM:cpd11630), C12H9N4O2*, charge 0, SMILES [*]N1C2=CC(C)=C(C)C=C2N=C2C(=O)NC(=O)N=C21
- H2O (WATER; mnx:WATER), H2O, charge 0, SMILES [H]O[H]

The same reaction in each source database:
- ModelSEED rxn44918: O2 + Liquiritigenin + Reduced flavin = H2O + H+ + 2,7,4'-Trihydroxyisoflavanone + Flavin
